Pik3cd (MGI:MGI:1098211)
Organism: Mus musculus
Type: Gene Ontology causal activity model

Annotated activities:
- Pik3cd acts causally upstream of or within B cell homeostasis [PMID 12235209]
- Pik3cd acts causally upstream of or within B cell activation [PMID 12235209]
- Pik3cd acts causally upstream of or within homeostasis of number of cells [PMID 24009720]
- Pik3cd acts causally upstream of or within positive regulation of gene expression [PMID 24009720]
- Pik3cd acts causally upstream of or within defense response to fungus [PMID 24009720]
- Pik3cd acts causally upstream of or within cell surface receptor signaling pathway [PMID 12235209]